1,3-dihydroxy-4,4,5,5-tetramethyl-2-(4-carboxyphenyl)tetrahydroimidazole
Homo sapiens, Comparative Toxicogenomics Database, MeSH C079393

1,3-dihydroxy-4,4,5,5-tetramethyl-2-(4-carboxyphenyl)tetrahydroimidazole results in increased expression of mRNA:
- ATF4, DDIT3 (PMID 21703327)

1,3-dihydroxy-4,4,5,5-tetramethyl-2-(4-carboxyphenyl)tetrahydroimidazole results in decreased expression of protein:
- CAV1 (PMID 19706615)

1,3-dihydroxy-4,4,5,5-tetramethyl-2-(4-carboxyphenyl)tetrahydroimidazole results in decreased susceptibility to protein:
- TNFSF10 (PMID 20971099)

Interactions in context:
- 1,3-dihydroxy-4,4,5,5-tetramethyl-2-(4-carboxyphenyl)tetrahydroimidazole inhibits the reaction [Tobacco Smoke Pollution analog results in increased expression of ATF4 mRNA] (PMID 21703327)
- 1,3-dihydroxy-4,4,5,5-tetramethyl-2-(4-carboxyphenyl)tetrahydroimidazole inhibits the reaction [Nitric Oxide results in increased nitrosation of and results in decreased degradation of BCL2 protein] (PMID 16980304)
- 1,3-dihydroxy-4,4,5,5-tetramethyl-2-(4-carboxyphenyl)tetrahydroimidazole results in decreased nitrosation of and results in increased ubiquitination of and results in increased degradation of BCL2 protein (PMID 16980304)
- [1,3-dihydroxy-4,4,5,5-tetramethyl-2-(4-carboxyphenyl)tetrahydroimidazole results in decreased nitrosation of and results in increased ubiquitination of and results in increased degradation of BCL2 protein] which results in increased susceptibility to Chromates (PMID 16980304)
- 1,3-dihydroxy-4,4,5,5-tetramethyl-2-(4-carboxyphenyl)tetrahydroimidazole inhibits the reaction [O(2)-(2,4-dinitrophenyl) 1-((4-ethoxycarbonyl)piperazin-1-yl)diazen-1-ium-1,2-diolate results in decreased expression of BIRC5 protein] (PMID 35985571)
- 1,3-dihydroxy-4,4,5,5-tetramethyl-2-(4-carboxyphenyl)tetrahydroimidazole inhibits the reaction [Bortezomib results in increased cleavage of CASP3 protein] (PMID 30482226)
- 1,3-dihydroxy-4,4,5,5-tetramethyl-2-(4-carboxyphenyl)tetrahydroimidazole inhibits the reaction [[Chloroquine co-treated with Bortezomib] results in increased cleavage of CASP3 protein] (PMID 30482226)
- 1,3-dihydroxy-4,4,5,5-tetramethyl-2-(4-carboxyphenyl)tetrahydroimidazole inhibits the reaction [Chloroquine results in increased cleavage of CASP3 protein] (PMID 30482226)
- 1,3-dihydroxy-4,4,5,5-tetramethyl-2-(4-carboxyphenyl)tetrahydroimidazole inhibits the reaction [Nitroprusside results in increased cleavage of CASP3 protein] (PMID 30482226)
- 1,3-dihydroxy-4,4,5,5-tetramethyl-2-(4-carboxyphenyl)tetrahydroimidazole inhibits the reaction [O(2)-(2,4-dinitrophenyl) 1-((4-ethoxycarbonyl)piperazin-1-yl)diazen-1-ium-1,2-diolate results in decreased expression of CCND1 protein] (PMID 35985571)
- 1,3-dihydroxy-4,4,5,5-tetramethyl-2-(4-carboxyphenyl)tetrahydroimidazole inhibits the reaction [CD28 protein results in increased abundance of Calcium] (PMID 14607919)
- 1,3-dihydroxy-4,4,5,5-tetramethyl-2-(4-carboxyphenyl)tetrahydroimidazole inhibits the reaction [CD28 protein results in increased abundance of Nitric Oxide] (PMID 14607919)
- 1,3-dihydroxy-4,4,5,5-tetramethyl-2-(4-carboxyphenyl)tetrahydroimidazole inhibits the reaction [CD28 protein results in increased abundance of Reactive Oxygen Species] (PMID 14607919)
- 1,3-dihydroxy-4,4,5,5-tetramethyl-2-(4-carboxyphenyl)tetrahydroimidazole inhibits the reaction [O(2)-(2,4-dinitrophenyl) 1-((4-ethoxycarbonyl)piperazin-1-yl)diazen-1-ium-1,2-diolate results in increased expression of CDH1 protein] (PMID 35985571)
- 1,3-dihydroxy-4,4,5,5-tetramethyl-2-(4-carboxyphenyl)tetrahydroimidazole inhibits the reaction [[Bortezomib co-treated with Chloroquine] results in increased expression of CEBPB protein alternative form] (PMID 30482226)
- 1,3-dihydroxy-4,4,5,5-tetramethyl-2-(4-carboxyphenyl)tetrahydroimidazole inhibits the reaction [Nitroprusside results in increased expression of CEBPB protein alternative form] (PMID 30482226)
- 1,3-dihydroxy-4,4,5,5-tetramethyl-2-(4-carboxyphenyl)tetrahydroimidazole inhibits the reaction [9,10-phenanthrenequinone results in decreased expression of CLDN5 protein] (PMID 34391839)
- 1,3-dihydroxy-4,4,5,5-tetramethyl-2-(4-carboxyphenyl)tetrahydroimidazole inhibits the reaction [O(2)-(2,4-dinitrophenyl) 1-((4-ethoxycarbonyl)piperazin-1-yl)diazen-1-ium-1,2-diolate results in decreased expression of and results in increased phosphorylation of CTNNB1 protein] (PMID 35985571)
- 1,3-dihydroxy-4,4,5,5-tetramethyl-2-(4-carboxyphenyl)tetrahydroimidazole inhibits the reaction [[Chloroquine co-treated with Bortezomib] results in increased expression of DDIT3 protein] (PMID 30482226)
- 1,3-dihydroxy-4,4,5,5-tetramethyl-2-(4-carboxyphenyl)tetrahydroimidazole inhibits the reaction [Nitroprusside results in increased expression of DDIT3 protein] (PMID 30482226)
- 1,3-dihydroxy-4,4,5,5-tetramethyl-2-(4-carboxyphenyl)tetrahydroimidazole inhibits the reaction [Tobacco Smoke Pollution analog results in increased expression of DDIT3 mRNA] (PMID 21703327)
- 1,3-dihydroxy-4,4,5,5-tetramethyl-2-(4-carboxyphenyl)tetrahydroimidazole inhibits the reaction [O(2)-(2,4-dinitrophenyl) 1-((4-ethoxycarbonyl)piperazin-1-yl)diazen-1-ium-1,2-diolate results in decreased phosphorylation of GSK3B protein] (PMID 35985571)
- 1,3-dihydroxy-4,4,5,5-tetramethyl-2-(4-carboxyphenyl)tetrahydroimidazole inhibits the reaction [O(2)-(2,4-dinitrophenyl) 1-((4-ethoxycarbonyl)piperazin-1-yl)diazen-1-ium-1,2-diolate results in decreased expression of MYC protein] (PMID 35985571)
- 1,3-dihydroxy-4,4,5,5-tetramethyl-2-(4-carboxyphenyl)tetrahydroimidazole inhibits the reaction [O(2)-(2,4-dinitrophenyl) 1-((4-ethoxycarbonyl)piperazin-1-yl)diazen-1-ium-1,2-diolate results in decreased expression of SNAI1 protein] (PMID 35985571)
- 1,3-dihydroxy-4,4,5,5-tetramethyl-2-(4-carboxyphenyl)tetrahydroimidazole inhibits the reaction [O(2)-(2,4-dinitrophenyl) 1-((4-ethoxycarbonyl)piperazin-1-yl)diazen-1-ium-1,2-diolate results in decreased expression of SNAI2 protein] (PMID 35985571)
- 1,3-dihydroxy-4,4,5,5-tetramethyl-2-(4-carboxyphenyl)tetrahydroimidazole inhibits the reaction [TNFSF10 protein results in increased abundance of Reactive Nitrogen Species] (PMID 20971099)
- 1,3-dihydroxy-4,4,5,5-tetramethyl-2-(4-carboxyphenyl)tetrahydroimidazole inhibits the reaction [[Chloroquine co-treated with Bortezomib] results in increased expression of TRIB3 protein] (PMID 30482226)
- 1,3-dihydroxy-4,4,5,5-tetramethyl-2-(4-carboxyphenyl)tetrahydroimidazole inhibits the reaction [Nitroprusside results in increased expression of TRIB3 protein] (PMID 30482226)
- 1,3-dihydroxy-4,4,5,5-tetramethyl-2-(4-carboxyphenyl)tetrahydroimidazole inhibits the reaction [O(2)-(2,4-dinitrophenyl) 1-((4-ethoxycarbonyl)piperazin-1-yl)diazen-1-ium-1,2-diolate results in decreased expression of VIM protein] (PMID 35985571)

Effects on cell and tissue processes:
- 1,3-dihydroxy-4,4,5,5-tetramethyl-2-(4-carboxyphenyl)tetrahydroimidazole results in increased anoikis, in Lung, Cell Line, Tumor (PMID 19706615)
- 1,3-dihydroxy-4,4,5,5-tetramethyl-2-(4-carboxyphenyl)tetrahydroimidazole inhibits the reaction [O(2)-(2,4-dinitrophenyl) 1-((4-ethoxycarbonyl)piperazin-1-yl)diazen-1-ium-1,2-diolate results in decreased cell chemotaxis], in Hep G2 Cells (PMID 35985571)
- 1,3-dihydroxy-4,4,5,5-tetramethyl-2-(4-carboxyphenyl)tetrahydroimidazole inhibits the reaction [O(2)-(2,4-dinitrophenyl) 1-((4-ethoxycarbonyl)piperazin-1-yl)diazen-1-ium-1,2-diolate results in decreased cell chemotaxis], in Liver, Cell Line, Tumor (PMID 35985571)
- 1,3-dihydroxy-4,4,5,5-tetramethyl-2-(4-carboxyphenyl)tetrahydroimidazole promotes the reaction [sibutramine results in increased cell death], in Aorta, Endothelial Cells (PMID 27838152)
- [9,10-phenanthrenequinone co-treated with 1,3-dihydroxy-4,4,5,5-tetramethyl-2-(4-carboxyphenyl)tetrahydroimidazole] results in decreased cellular metabolic process, in Brain, Microvessels, Endothelial Cells (PMID 34391839)
- 1,3-dihydroxy-4,4,5,5-tetramethyl-2-(4-carboxyphenyl)tetrahydroimidazole inhibits the reaction [Paraquat results in increased protein modification process], in Neurons, Cell Line, Tumor (PMID 19526292)
- 1,3-dihydroxy-4,4,5,5-tetramethyl-2-(4-carboxyphenyl)tetrahydroimidazole inhibits the reaction [O(2)-(2,4-dinitrophenyl) 1-((4-ethoxycarbonyl)piperazin-1-yl)diazen-1-ium-1,2-diolate results in decreased wound healing, spreading of cells], in Hep G2 Cells (PMID 35985571)
- 1,3-dihydroxy-4,4,5,5-tetramethyl-2-(4-carboxyphenyl)tetrahydroimidazole inhibits the reaction [O(2)-(2,4-dinitrophenyl) 1-((4-ethoxycarbonyl)piperazin-1-yl)diazen-1-ium-1,2-diolate results in decreased wound healing, spreading of cells], in Liver, Cell Line, Tumor (PMID 35985571)
